Organism: Homo sapiens

Complexes listed under this subunit:
1. [this subunit], SUMF1 [PDB, hu.MAP; PDB:2aij, PDB:2aik, PDB:2hi8]

Subunit: ARSA